MNXR97682: Uptake of docosanoic acid by cells by diffusion

Reaction: docosanoate [side 1] = docosanoate [side 2]
Mass and charge balanced. Transport between compartments.
Compounds:
- docosanoate (MNXM7102; chebi:23858), C22H43O2, charge -1, SMILES CCCCCCCCCCCCCCCCCCCCCC(=O)[O-]

The same reaction in each source database:
- BiGG DOCOSACTDe (Uptake of docosanoic acid by cells by diffusion): Behenate, Docosanoate [cytosol] = Behenate, Docosanoate [extracellular]
- BiGG DOCOSACTDr (Transport of Docosanoic Acid by Diffusion): Behenate, Docosanoate [endoplasmic reticulum] = Behenate, Docosanoate [cytosol]
- BiGG EX_docosac_e (Exchange reaction for Behenic acid): Behenate, Docosanoate [model boundary] = Behenate, Docosanoate [extracellular]
- VMH DOCOSACTDe: Behenic acid [extracellular] => Behenic acid [cytosol]
- VMH DOCOSACTDr: Behenic acid [cytosol] => Behenic acid [endoplasmic reticulum]
- VMH HMR_9763: Behenic acid [lysosome] => Behenic acid [cytosol]
